Automatic matches of the figure's words to Homo sapiens gene names (unchecked): CERS6, VDAC1, CGAS, TBK1

Caption: In diabetic conditions, CerS6-derived ceramide (d18:1/16:0) can bind to the mitochondrial channel protein VDAC1, initiating mtDNA leakage, activating the cGAS-STING signaling pathway, and ultimately promoting an immune-inflammatory response in the kidney. Collectively, we have identified a mechanism by which podocyte sphingolipid accumulation, mitochondrial damage, mtDNA leakage, and inflammatory responses are interconnected via a CerS6-mediated Cer (d18:1/16:0) synthesis pathway, which contributes to podocyte injury and DKD progression. This figure is Created in BioRender. https://BioRender.com/v99r843
Paper: CerS6 links ceramide metabolism to innate immune responses in diabetic kidney disease. Zijing Zhu, et al. Nat Commun. 2025;16(NA). PMC11814332, F9
Pathway figure: Schematic depicting the role of CerS6 in ceramide metabolism and innate immune responses
